Organism: Pseudomonas aeruginosa PAO1
Location: Cytoplasmic Membrane
General function: transport, transmembrane transport, amino acid transmembrane transport
Specific function: amino acid transmembrane transporter activity

Gene Ontology
Component: membrane
Function: amino acid transmembrane transporter activity
Process: transport; transmembrane transport; amino acid transmembrane transport

Protein: probable transporter (PA0322)